Reaction: H2O + Eriodictyol 7-O-beta-D-glucoside <-> beta-D-Glucose + Eriodictyol (SABIO-RK)

Homo sapiens: beta-glucosidase (EC 3.2.1.21), GBA3 (Q9H227). Source: Functional expression of human liver cytosolic b-glucosidase in Pichia pastoris (PMID 11784319).
  - Eriodictyol 7-O-beta-D-glucoside + H2O => beta-D-Glucose + Eriodictyol; tissue liver; rate law Michaelis-Menten; recombinant; pH 6.5, 37 °C; concentration(Eriodictyol 7-O-beta-D-glucoside) 0.0005 M, kcat/Km(Eriodictyol 7-O-beta-D-glucoside) 5000 M^-1 s^-1, kcat 1.26 ± 0.03 s^-1, Km(Eriodictyol 7-O-beta-D-glucoside) 0.253 ± 0.013 M, specific enz. activity 1.5e-05 mol s^-1 g^-1
Homo sapiens: beta-glucosidase (EC 3.2.1.21), GBA3 (Q9H227). Source: Substrate (aglycone) specificity of human cytosolic beta-glucosidase (PMID 12667141).
  - Eriodictyol 7-O-beta-D-glucoside + H2O => beta-D-Glucose + Eriodictyol
  - H2O + Eriodictyol 7-O-beta-D-glucoside => beta-D-Glucose + Eriodictyol
  values for mutant V168Y, pH 6.5, 37.0 °C: Km(Eriodictyol 7-O-beta-D-glucoside) 0.001142 M, kcat(Eriodictyol 7-O-beta-D-glucoside) 0.18 s^-1, kcat/Km(Eriodictyol 7-O-beta-D-glucoside) 160 M^-1 s^-1
  values for mutant Y308F, pH 6.5, 37.0 °C: Km(Eriodictyol 7-O-beta-D-glucoside) 0.000282 M, kcat(Eriodictyol 7-O-beta-D-glucoside) 0.29 s^-1, kcat/Km(Eriodictyol 7-O-beta-D-glucoside) 1000 M^-1 s^-1
Homo sapiens: beta-glucosidase (EC 3.2.1.21), GBA3 (Q9H227). Source: The crystal structure of human cytosolic beta-glucosidase unravels the substrate aglycone specificity of a family 1 glycoside hydrolase (PMID 17555766).
  - H2O + Eriodictyol 7-O-beta-D-glucoside => Eriodictyol + beta-D-Glucose; recombinant; pH 6.5, 37 °C; kcat/Km(Eriodictyol 7-O-beta-D-glucoside) 6000 M^-1 s^-1, specific enz. activity 1.067e-05 katal g^-1, kcat 0.73 ± 0.03 s^-1, concentration(Eriodictyol 7-O-beta-D-glucoside) 1e-05 to 0.0005 M, Km(Eriodictyol 7-O-beta-D-glucoside) 0.000122 ± 1.1e-05 M
  - Eriodictyol 7-O-beta-D-glucoside + H2O => Eriodictyol + beta-D-Glucose
  - Eriodictyol 7-O-beta-D-glucoside + H2O => beta-D-Glucose + Eriodictyol
  - H2O + Eriodictyol 7-O-beta-D-glucoside => Eriodictyol + beta-D-Glucose